Geraniol degradation pathway (EAWAG Biocatalysis/Biodegradation Database)

Geraniol, a naturally occurring straight chain terpene alcohol, is structurally related to citronellol and differs only by the presence of an additional double bond (Cantwell et al., 1978). Geraniol is produced by many flowering plants, including geraniums and citrus fruits, and in the scent glands of honey bees. It is used commercially for its flavor and fragrance (Hoschle et al., 2005). No toxicity was found in geraniol.
The first steps of geraniol degradation in Pseudomonas aeruginosa, Pseudomonas citronellolis and Pseudomonas mendocina involve the oxidation of the alcohol to the corresponding aldehyde and acid (geranial and geranylate) and subsequent activation to the corresponding CoA ester geranyl-CoA (Hoschle et al., 2005). The citronellol and geraniol pathways converge at this point and the beta-methyl group inhibiting beta-oxidation is converted to an acetate by geranyl-CoA carboxylase. Two rounds of beta-oxidation follows the hydratization and elimination of the acetate side group to produce 3-methylcrotonyl-CoA (Hoschle et al., 2005).
Organisms known to start this pathway: Pseudomonas aeruginosa; Pseudomonas citronellolis; Pseudomonas mendocina.

Reactions in order from the starting compound:
1. geraniol dehydrogenase (EC 1.1.1.183): Geraniol + NAD(P)+ => Geranial + NAD(P)H + H+; rule bt0001: primary Alcohol to Aldehyde; reference: Hoschle B, Jendrossek D. Microbiology (2005) 151(Pt 7): 2277-83.
2. geranial dehydrogenase (EC 1.2.1.86): Geranial + NAD+ + OH- => Geranylate + NADH + H+; rule bt0003: Aldehyde to Carboxylate; reference: Hoschle B, Jendrossek D. Microbiology (2005) 151(Pt 7): 2277-83.
3. geranylate CoA-transferase (EC 2.8.3.-): Geranylate + CoASH => trans-Geranyl-CoA + OH-; reference: Hoschle B, Jendrossek D. Microbiology (2005) 151(Pt 7): 2277-83.
4. trans-geranyl-CoA isomerase (EC 5.2.1.-): trans-Geranyl-CoA => cis-Geranyl-CoA; reference: Cantwell SG, Lau EP, Watt DS, Fall RR. J Bacteriol (1978) 135(2): 324-33.

Text map:
                       Geraniol
                Pseudomonas aeruginosa
               Pseudomonas citronellolis
                 Pseudomonas mendocina
                           |
                           |
                           | geraniol
                           | dehydrogenase
                           |
                           |
                           v
                       Geranial
                           |
                           |
                           | geranial
                           | dehydrogenase
                           |
                           |
                           v
                      Geranylate
                           |
                           |
                           | geranylate
                           | CoA-transferase
                           |
                           |
                           v
                   trans-Geranyl-CoA
                           |
                           |
                           | trans-geranyl-CoA
                           | isomerase
                           |
                           |
                           v
                    cis-Geranyl-CoA
                           |
                           |
                           |
                           |
                           |
                           v
                         to the
                      Citronellol
                        Pathway